MHC-I Downregulation and Role in Immunotherapy Response
Mechanisms of MHC-I Downregulation and Role in Immunotherapy Response. Brandie C. Taylor, et al. Front Immunol. 2022;13:844866. PMC8920040, F1

MHC-I antigen processing and presentation pathway. MHC-I presents endogenously derived peptide antigens to CD8+ T cells. Cytosolic proteins are degraded by the proteasome into peptides. These peptides are then shuttled into the endoplasmic reticulum (ER) by TAP transporter proteins. Antigen peptides are then loaded into the assembled MHC-I α-heavy chain and beta-2-microglobulin (β2M) complex and shuttled via the Golgi to the cell surface. Acquired mutations in the antigen presentation pathway drive loss of MHC-I.

Possible Homo sapiens genes, matched automatically to the figure's text: TAP1, SEC14L2, TAP2, SEC14L3, PDIA3, TRBV20OR9-2, TRA, TRB, TRD, TRG, CD8A, CD8B
